methanol dehydrogenase (cytochrome c)
Rhea reaction RHEA:51004

Enzyme classification: EC 1.1.2.7, methanol dehydrogenase (cytochrome c)
Equation: 2 Fe(III)-[cytochrome cL] + a primary alcohol = 2 Fe(II)-[cytochrome cL] + an aldehyde + 2 H(+)
Left side:
- 2 x Fe(III)-[cytochrome cL]: GENERIC:12863; reactive part Fe(3+) (CHEBI:29034)
- a primary alcohol [primary alcohol]: CHEBI:15734; formula CH3OR, charge 0; SMILES *CO
Right side:
- 2 x Fe(II)-[cytochrome cL]: GENERIC:12864; reactive part Fe(2+) (CHEBI:29033)
- 2 x H(+) [hydron]: CHEBI:15378; formula H, charge 1; SMILES [H+]
- an aldehyde [aldehyde]: CHEBI:17478; formula CHOR, charge 0; SMILES *C=O
Reaction SMILES (left to right): [Fe+3].[Fe+3].*C([H])([H])O>>[Fe+2].[Fe+2].*C([H])=O.[H+].[H+]
Status: approved, chemically balanced.
Gene Ontology function: GO:0052933 alcohol dehydrogenase (cytochrome c(L)) activity
Cross-references: KEGG R10713; MetaCyc RXN-11332
Specific form of: a primary alcohol + 2 Fe(III)-[cytochrome c] = an aldehyde + 2 Fe(II)-[cytochrome c] + 2 H(+) (RHEA:51020)
General form of 1 reaction(s):
- 2 Fe(III)-[cytochrome cL] + methanol = 2 Fe(II)-[cytochrome cL] + formaldehyde + 2 H(+) (RHEA:51008)

Enzymes curated in Swiss-Prot (9 proteins, 6 organisms):
- Methylorubrum extorquens (strain ATCC 14718 / DSM 1338 / JCM 2805 / NCIMB 9133 / AM1) (Methylobacterium extorquens): moxI, Methanol dehydrogenase [cytochrome c] subunit 2 (P14775; experimental; PMID:11502173); moxF, Methanol dehydrogenase [cytochrome c] subunit 1 (P16027; experimental; PMID:11502173)
- Methylacidiphilum fumariolicum (strain SolV): xoxF, Lanthanide-dependent methanol dehydrogenase (I0JWN7; physiological direction left-to-right; curator inference; PMID:24034209, PMID:29524328)
- Methylobacterium organophilum: moxF, Methanol dehydrogenase [cytochrome c] subunit 1 (P15279)
- Methylomonas sp: moxI, Methanol dehydrogenase [cytochrome c] subunit 2 (Q09053)
- Methylophilus methylotrophus (Bacterium W3A1): Methanol dehydrogenase [cytochrome c] subunit 1 (P38539); moxI, Methanol dehydrogenase [cytochrome c] subunit 2 (P38540)
- Paracoccus denitrificans: moxF, Methanol dehydrogenase [cytochrome c] subunit 1 (P12293); moxI, Methanol dehydrogenase [cytochrome c] subunit 2 (P29898)

Literature: PMID:11502173, PMID:7656012, PMID:15608378, PMID:6250827, PMID:12686102, PMID:1311606, PMID:9930981, PMID:6049934, PMID:4378696
